Pathway figure: Vorinostat suppresses hypoxia signaling by modulating nuclear translocation of hypoxia inducible factor 1 alpha
Paper: Vorinostat suppresses hypoxia signaling by modulating nuclear translocation of hypoxia inducible factor 1 alpha. Chao Zhang, et al. Oncotarget. 2017 Aug 22;8(34):56110-56125. PMC5593548, F7

Caption: In normoxic conditions, HIF-1/2α are first modified by prolyl hydroxylase (PHD) for protein hydroxylation, and removed via the VHL associated proteasomal degradation pathway. In hypoxic conditions, HIF-α recruits Hsp70 and Hsp90 in the cytoplasm, and interacts with the karyopherin importin for nuclear translocation. Nucleated HIF-α further recruits other cofactors such as HIF-b and p300/CBP, and initiates gene transcription and hypoxia signaling. HDACis act to increase accumulation of the acetylated form of Hsp90. The reduction of Hsp90 chaperone activity and HIF-a recognition results in HIF-α nuclear translocation and transcriptional activation.
